EC 2.6.1.B16: amine transaminase (BRENDA) (part 2 of 2)
Reaction: pyruvate + (S)-1-phenylethylamine = L-alanine + acetophenone

Temperature optimum:
- 25 °C (assay at); Halomonas elongata [Contente 2016]
- 30 °C (assay at); Bacillus anthracis, Ruegeria sp. TM1040 [Steffen-Munsberg 2016, Weiss 2017]
- 37 °C (assay at); Chromobacterium violaceum, Halomonas elongata [Payer 2017, Planchestainer 2017]
- 40 °C (wild-type ATA); uncultured bacterium [Steffen-Munsberg 2016]
- 50 °C; Halomonas elongata [Cerioli 2015]
- 50 °C (mutant ATA-v1); uncultured bacterium [Steffen-Munsberg 2016]
- 65 °C; Albidovulum sp. [Marquez 2019]

Temperature range:
- 30-55 °C (activity range, inactivation at 60°C, wild-type enzyme); uncultured bacterium [Steffen-Munsberg 2016]
- 30-70 °C (over 50% of maximal activity within this range, mutant enzymes ATA-v1 and ATA-v2); uncultured bacterium [Steffen-Munsberg 2016]

pI:
- 5.67 (sequence calculation); Albidovulum sp. [Marquez 2019]

Thermal stability:
- effects of co-solvents, i.e. DMSO, glycerol, and methanol, as well as of NaCl and sucrose on the Tm value of the enzyme, overview. DMSO, NaCl, and methanol, and also phenylethylamine and L-alanine reduce the Tm value, while pyruvate, glycerol, and sucrose increase it. The addition of amine substrates (L-alanine and (S)-1-PEA) displaying destabilizing effects may result from PMP (the reduced amine form of the cofactor PLP) formation. PMP is not covalently bound to the enzyme's active site and may therefore promote enzyme destabilization or denaturation; Chromobacterium violaceum [Payer 2017]
- 35 °C (24 h, stable up to 35°C); Halomonas elongata [Cerioli 2015]
- 50 °C (purified recombinant enzyme, pH 9.5, 80% of specific activity remaining after 5 days of incubation); Albidovulum sp. [Marquez 2019]
- 50-62 °C (wild-type enzyme, completely stable up to 55°C, loss of 50% activity at 60°C, inactivation at 62°C); uncultured bacterium [Steffen-Munsberg 2016]
- 50-75 °C (enzyme mutant ATA-v1, completely stable up to 70°C, loss of 50% activity at 71°C, inactivation at 75°C); uncultured bacterium [Steffen-Munsberg 2016]
- 50-78 °C (enzyme mutant ATA-v2, completely stable up to 72°C, loss of 50% activity at 74°C, inactivation at 78°C); uncultured bacterium [Steffen-Munsberg 2016]
- 55 °C (purified recombinant enzyme, pH 9.5, half-life is 24 h); Albidovulum sp. [Marquez 2019]
- 78 °C (the enzyme displays a high Tm of 78°C in 100 mM HEPES, pH 7.4, and 100 mM NaCl); Chromobacterium violaceum [Payer 2017]

Stability:
- in 1 M KCl, 50% residual activity after 24 h; Halomonas elongata [Cerioli 2015]
- in 1 M NaCl, 40% residual activity after 24 h; Halomonas elongata [Cerioli 2015]
- the enzyme at concentrations greater than 5mM of cofactor pyridoxal 5'-phosphate loses the activity significantly faster than 0.1mM, confirming the destabilization effect; Halomonas elongata [Cerioli 2015]
- the HEWT quaternary structure is quite unstable; Halomonas elongata [Planchestainer 2017]
- the monomer-dimer equilibrium has an effect on enzyme storage stability. After 3-4 days of incubation, the enzyme activity starts to decrease at the same time as monomers start to show up in the BN-PAGE; Chromobacterium violaceum [Payer 2017]

Storage:
- -20-4°C, purified recombinant enzyme in 50 mM HEPES, pH 8.2, stored for six months in 50% glycerol is still fully active (114%) and the same solution stored at room temperature maintains 77% activity; Chromobacterium violaceum [Payer 2017]

Organic solvents:
- the recombinant enzyme shows good stability in the presence of organic solvents; Albidovulum sp. [Marquez 2019]
- DMSO (20%, 27% residual activity after 22 h); Halomonas elongata [Cerioli 2015]
- Ethanol (20%, 25% residual activity after 22 h); Halomonas elongata [Cerioli 2015]
- isopropanol (20%, 16% residual activity after 22 h); Halomonas elongata [Cerioli 2015]
- isopropyl acetate (the wild-type enzyme rapidly inactivates in isopropyl acetate, while enzyme mutants ATA-v1 and ATA-v2 are more stable, overview); uncultured bacterium [Steffen-Munsberg 2016]
- Methanol (20%, 47% residual activity after 22 h); Halomonas elongata [Cerioli 2015]
- tert-Butanol (20%, 20% residual activity after 22 h); Halomonas elongata [Cerioli 2015]
- toluene (the wild-type enzyme rapidly inactivates in toluene, while enzyme mutants ATA-v1 and ATA-v2 are more stable, overview); uncultured bacterium [Steffen-Munsberg 2016]

Cloning:
- gene ata_slm16, Phylogenetic analysis, functional recombinant overexpression in Escherichia coli strain BL21 (C2530); Albidovulum sp. [Marquez 2019]
- recombinant expression of C-terminally His6-tagged wild-type and mutant enzymes in transformed phage-resistant Escherichia coli strain BL21(DE3); uncultured bacterium, Bacillus anthracis [Steffen-Munsberg 2016]
- recombinant expression of N-terminally His6-tagged enzyme in Escherichia coli BL21(DE3); Chromobacterium violaceum [Payer 2017]

Purification:
- recombinant enzyme from Escherichia coli strain BL21(C2530) by centrifugation at 30000 x g for 10 min, heat treatment at 70°C for 10 min, ultrafiltration, and gel filtration; Albidovulum sp. [Marquez 2019]
- recombinant N-terminally His6-tagged enzyme from Escherichia coli BL21(DE3) by nickel affinity chromatography and desalting gel filtration; Chromobacterium violaceum [Payer 2017]

Application:
- synthesis (amine transaminase (ATA) catalyzing stereoselective amination of prochiral ketones is an attractive alternative to transition metal catalysis); Ruegeria sp. TM1040 [Weiss 2017]
- synthesis (the covalently immobilized enzyme is used for amine bioproduction in batch and flow reaction systems, method evaluation, overview. Produced vanillylamine is a valuable building block for the synthesis of natural products, such as capsaicinoids); Halomonas elongata [Planchestainer 2017]

Names used:
- (S)-amine-transaminase; Albidovulum sp. [Marquez 2019]
- (S)-ATA; Albidovulum sp. [Marquez 2019]
- (S)-selective amine transaminase; Halomonas elongata [Planchestainer 2017]
- (S)-selective Chromobacterium violaceum omega-transaminase; Chromobacterium violaceum [Manta 2017]
- (S)-selective omega-transaminase; Chromobacterium violaceum [Manta 2017]
- amine transaminase; uncultured bacterium, Ruegeria sp. TM1040, Chromobacterium violaceum [Steffen-Munsberg 2016, Weiss 2017, Payer 2017]
- amine-transaminases; Albidovulum sp. [Marquez 2019]
- ATA; uncultured bacterium, Ruegeria sp. TM1040, Albidovulum sp., Chromobacterium violaceum [Steffen-Munsberg 2016, Weiss 2017, Marquez 2019, Payer 2017]
- ATA_SLM16; Albidovulum sp. [Marquez 2019]
- Ban-TA; Bacillus anthracis [Steffen-Munsberg 2016]
- Cv-ATA; Chromobacterium violaceum [Payer 2017]
- Cv-omegaTA; Chromobacterium violaceum [Manta 2017]
- HELO 1904; Halomonas elongata [Cerioli 2015]
- HEWT; Halomonas elongata [Cerioli 2015, Planchestainer 2017]
- omega-amino acid:pyruvate transaminase; Bacillus anthracis [Steffen-Munsberg 2016]
- omega-TA; Chromobacterium violaceum [Manta 2017]
- omega-transaminase; Chromobacterium violaceum [Manta 2017]
- Rsp-ATA; Ruegeria sp. TM1040 [Weiss 2017]
- SpuC; Halomonas elongata [Cerioli 2015]

References:
[Cerioli 2015] Cerioli, L.; Planchestainer, M.; Cassidy, J.; Tessaro, D.; Paradisi, F. Characterization of a novel amine transaminase from Halomonas elongata (2015), J. Mol. Catal. B, 120, 141-150.
[Manta 2017] Manta, B.; Cassimjee, K.; Himo, F. Quantum chemical study of dual-substrate recognition in omega-transaminase (2017), ACS Omega, 2, 890-898 .
[Steffen-Munsberg 2016] Steffen-Munsberg, F.; Matzel, P.; Sowa, M.; Berglund, P.; Bornscheuer, U.; Hoehne, M. Bacillus anthracis omega-amino acid pyruvate transaminase employs a different mechanism for dual substrate recognition than other amine transaminases (2016), Appl. Microbiol. Biotechnol., 100, 4511-4521 .
[Weiss 2017] Weiss, M.S.; Pavlidis, I.V.; Spurr, P.; Hanlon, S.P.; Wirz, B.; Iding, H.; Bornscheuer, U.T. Amine transaminase engineering for spatially bulky substrate acceptance (2017), ChemBioChem, 18, 1022-1026 .
[Marquez 2019] Marquez, S.L.; Atalah, J.; Blamey, J.M. Characterization of a novel thermostable (S)-amine-transaminase from an Antarctic moderately-thermophilic bacterium Albidovulum sp. SLM16 (2019), Enzyme Microb. Technol., 131, 109423 .
[Payer 2017] Payer, S.; Schrittwieser, J.; Kroutil, W. Vicinal diamines as smart cosubstrates in the transaminase-catalyzed asymmetric amination of ketones (2017), Eur. J. Org. Chem., 2017, 2553-2559 .
[Planchestainer 2017] Planchestainer, M.; Contente, M.; Cassidy, J.; Molinari, F.; Tamborini, L.; Paradisi, F. Continuous flow biocatalysis Production and in-line purification of amines by immobilised transaminase from Halomonas elongata (2017), Green Chem., 19, 372-375 .
[Contente 2016] Contente, M.L.; Planchestainer, M.; Molinari, F.; Paradisi, F. Stereoelectronic effects in the reaction of aromatic substrates catalysed by Halomonas elongata transaminase and its mutants (2016), Org. Biomol. Chem., 14, 9306-9311 .